Curated chemical-gene interactions, Comparative Toxicogenomics Database
Organism: Danio rerio

Interactions in context:
- the compound affects the reaction [Arsenic affects the activity of ABCC1 protein] (PMID 32470611)
- the compound promotes the reaction [Arsenic promotes the reaction [Adenosine Triphosphate binds to ABCC1 protein]] (PMID 32470611)
- the compound promotes the reaction [Arsenic results in decreased expression of ABCC1 mRNA] (PMID 32470611)

Effects on cell and tissue processes:
- the compound promotes the reaction [Arsenic results in decreased cellular metabolic process], in Hepatocytes, Cells, Cultured (PMID 32470611)
- the compound inhibits the reaction [[Arsenic affects glutathione metabolic process] which results in increased abundance of Glutathione], in Hepatocytes, Cells, Cultured, Intracellular Space (PMID 32470611)

Compound: Buthionine Sulfoximine (MeSH D019328)
